Pathway figure: Dietary Bioactive Ingredients Modulating the cAMP Signaling in Diabetes Treatment
Paper: Dietary Bioactive Ingredients Modulating the cAMP Signaling in Diabetes Treatment. Yanan Wang, et al. Nutrients. 2021 Sep;13(9):3038. PMC8467569, F2

Caption: Schematic illustration of cAMP signaling pathway. Adcy: adenylyl cyclase; ATP: adenosine triphosphate; Epac: exchange proteins directly activated by cAMP; CREB: cAMP-response element binding protein; PDE: phosphodiesterase; PKA: protein kinase A.
